15-acetyldeoxynivalenol, 3-decalonectrin biosynthetic gene cluster from Fusarium graminearum (MIBiG BGC0001277)

Organism: Fusarium graminearum (NCBI taxon 5518)
Biosynthetic class: terpene
Locus: AF359361.3
Annotation: completeness unknown, quality questionable.

Compounds
- 15-acetyldeoxynivalenol: also called 15-ADON, 15-acetyl-deoxynivalenol, 15-acetyl-DON; class Sesquiterpenoid; SMILES CC(=O)OC[C@]12[C@H](O)C(=O)C(C)=C[C@H]1O[C@@H]1[C@H](O)C[C@@]2(C)[C@]12CO2; structure evidence: Mass spectrometry [doi:10.1128/aem.68.6.2959-2964.2002]; database ids pubchem:10382483, chembl:CHEMBL468823, chemspider:8557926
- 3-decalonectrin: also called 3-deacetylcalonectrin; class Sesquiterpenoid; SMILES CC1=C[C@@H]2[C@](CC1)([C@]3(C[C@H]([C@H]([C@@]34CO4)O2)O)C)COC(=O)C; structure evidence: Mass spectrometry [doi:10.1128/aem.68.6.2959-2964.2002]; database ids pubchem:54473389

Genes, in cluster order
- OrfF (AAO34671.1): methyltransferase
- OrfE (AAO34672.1): unknown
- OrfD (AAO34673.1): unknown
- OrfC (AAO34674.1): glucosidase
- OrfB (AAO34675.1): acetylesterase
- OrfA (AAO34676.1): monooxygenase
- TRI8 (AAK33086.1): TRI8
- TRI3 (AAK33082.2): putative 15-O-acetyltransferase
- TRI4 (AAK33083.1): putative cytochrome P450. predicted role: biosynthetic, additional; domains p450
- TRI6 (AAK33085.1): positive regulatory protein
- TRI5 (AAK33084.1): trichodiene synthase. predicted role: biosynthetic; domains trichodiene_synth
- TRI10 (AAK33079.1): TRI10
- TRI9 (AAK33087.1): TRI9
- TRI11 (AAK33080.1): putative trichothecene C-15 hydroxylase. predicted role: biosynthetic, additional; domains p450
- TRI12 (AAK33081.1): trichothecene efflux pump. predicted role: transport
- TRI14 (AAN40836.1): unknown
- OrfG (AAO34677.1): deacetylase. predicted role: biosynthetic, additional
- OrfH (AAO34678.1): unknown
- OrfI (AAO34679.1): dehydrogenase. predicted role: biosynthetic, additional
- OrfJ (AAO34680.1): reductase. predicted role: other
- OrfK (AAO34681.1): monooxygenase. predicted role: biosynthetic, additional; domains p450
- OrfL (AAO34682.1): catalase

References: PMID 11976083, PMID 19330088, PMID 11425709, PMID 12080147, PMID 12650935, doi:10.1128/aem.68.6.2959-2964.2002